Chst11 (MGI:MGI:1927166)
GO-CAM causal activity model. Organism: Mus musculus.

Annotated activities:
- Chst11 has N-acetylgalactosamine 4-sulfate 6-O-sulfotransferase activity [PMID 21138417]
- Chst11 acts causally upstream of or within embryonic skeletal system morphogenesis [PMID 16079159]
- Chst11 acts causally upstream of or within chondroitin sulfate proteoglycan biosynthetic process [PMID 10722746]
- Chst11 acts causally upstream of or within developmental growth [PMID 16079159]
- Chst11 acts causally upstream of or within chondrocyte development (occurs in tibia) [PMID 16079159]
- Chst11 acts causally upstream of or within negative regulation of apoptotic process [PMID 16079159]
- Chst11 acts causally upstream of or within embryonic viscerocranium morphogenesis [PMID 16079159]
- Chst11 acts causally upstream of or within embryonic digit morphogenesis [PMID 16079159]
- Chst11 acts causally upstream of or within polysaccharide localization (occurs in cartilage) [PMID 16079159]
- Chst11 acts causally upstream of or within negative regulation of transforming growth factor beta receptor signaling pathway [PMID 16079159]
- Chst11 acts causally upstream of or within regulation of cell population proliferation (occurs in tibia) [PMID 16079159]
- Chst11 acts causally upstream of or within chondroitin sulfate proteoglycan metabolic process (occurs in cartilage) [PMID 16079159]
- Chst11 acts causally upstream of or within cartilage development [PMID 16079159]
- Chst11 acts causally upstream of or within embryonic limb morphogenesis [PMID 16079159]
- Chst11 acts causally upstream of or within post-embryonic development [PMID 16079159]
- Chst11 acts causally upstream of or within respiratory gaseous exchange by respiratory system [PMID 16079159]
- Chst11 acts causally upstream of or within post-anal tail morphogenesis [PMID 16079159]
- Chst11 has sulfotransferase activity [PMID 10722746]